Pathway: glycerophospholipid metabolism
Organism: Colwellia psychrerythraea (strain 34H / ATCC BAA-681) (Vibrio psychroerythus)

Class: Membrane lipid metabolism

Member: Glycerol-3-phosphate dehydrogenase [NAD(P)+], gene gpsA (CPS_4387), UniProt Q47VY6, EC 1.1.1.94
  dihydroxyacetone phosphate + NADH + H(+) => sn-glycerol 3-phosphate + NAD(+) [RHEA:11092]
  dihydroxyacetone phosphate + NADPH + H(+) => sn-glycerol 3-phosphate + NADP(+) [RHEA:11096]
  Location: Cytoplasm
  Function: Catalyzes the reduction of the glycolytic intermediate dihydroxyacetone phosphate (DHAP) to sn-glycerol 3-phosphate (G3P), the key precursor for phospholipid synthesis.
  Evidence for the pathway: by sequence model
